An enzyme

## Reaction
  5-guanidino-2-oxopentanoate = 4-guanidinobutanal + CO2

## Reactions in KEGG
  5-Guanidino-2-oxopentanoate <=> 4-Guanidinobutanal + CO2 (R03178)

## Substrates
  5-guanidino-2-oxopentanoate

## Products
  4-guanidinobutanal; CO2

## Pathways
  Arginine and proline metabolism (map00330)
  Metabolic pathways (map01100)

The enzyme described above: 5-guanidino-2-oxopentanoate decarboxylase
EC 4.1.1.75
Class: Lyases > Carbon-carbon lyases > Carboxy-lyases
Systematic name: 5-guanidino-2-oxopentanoate carboxy-lyase (4-guanidinobutanal-forming)
Also called: alpha-ketoarginine decarboxylase; 2-oxo-5-guanidinopentanoate carboxy-lyase

## Comment
  Enzyme activity is dependent on the presence of thiamine diphosphate and a divalent cation.

## Orthologs
  5-guanidino-2-oxopentanoate decarboxylase (aruI, K12253)

## History
  EC 4.1.1.75 created 1999

## References
  Vanderbilt AS et al. Intermediates and enzymes between alpha-ketoarginine and gamma-guanidinobutyrate in the L-arginine catabolic pathway of Pseudomonas putida. J Biol Chem 250:5322-9 (1975) PMID:237915
